Pathway: iron-sulfur cluster biosynthesis
Organism: Yersinia pestis bv. Antiqua (strain Angola)

Class: Cofactor biosynthesis

Member: Cysteine desulfuration protein SufE, gene sufE (YpAngola_A2589), UniProt A9QZC8
  Location: Cytoplasm
  Function: Participates in cysteine desulfuration mediated by SufS. Cysteine desulfuration mobilizes sulfur from L-cysteine to yield L-alanine and constitutes an essential step in sulfur metabolism for biosynthesis of a variety of sulfur-containing biomolecules. Functions as a sulfur acceptor for SufS, by mediating the direct transfer of the sulfur atom from the S-sulfanylcysteine of SufS, an intermediate product of cysteine desulfuration process.
  Evidence for the pathway: by sequence model
Member: Cysteine desulfurase, gene sufS (YpAngola_A2590), UniProt A9QZC9, EC 2.8.1.7, 4.4.1.16
  (sulfur carrier)-H + L-cysteine = (sulfur carrier)-SH + L-alanine [RHEA:43892]
  L-selenocysteine + AH2 = hydrogenselenide + L-alanine + A + H(+) [RHEA:11632]
  Cofactors: pyridoxal 5'-phosphate
  Location: Cytoplasm
  Evidence for the pathway: by sequence model
